Automatic matches of the figure's words to Homo sapiens gene names (unchecked): IFNAR1, IFNAR2, TYK2, JAK1, JMJD6, STAT2, STAT1, PRMT1, PIAS1, IRF9

Caption: Interferon (IFN) type 1 signaling; regulation by methylation. (A) IFNα signaling via the Janus Kinase/Signal Transducer and Activator of Transcription (JAK-STAT1) pathway; (B) Regulation of STAT1 methylation by protein methyltransferase 1 (PRMT1) and JMJD6 (hypothesis). Demethylation of STAT1 by JMJD6 suppresses IFN type 1 signaling and interferon-stimulated gene activation, thereby promoting the spread of infection (as an example, this may happen in Hepatitis C virus-infected hepatocytes exposed to alcohol). IFNαR: interferon receptors alpha; ISRE: interferon-sensitive response element; GAS: gamma-interferon activated sequence; JAK1 and TYK2: Janus kinases; P: phosphorylation; PIAS1: protein inhibitor of activated STAT1; SOCS: suppressors of cytokine signaling.
Paper: Bifunctional Enzyme JMJD6 Contributes to Multiple Disease Pathogenesis: New Twist on the Old Story. Shiva Shankar Vangimalla, et al. Biomolecules. 2017 Jun;7(2):41. PMC5485730, F2
Pathway figure: Interferon (IFN) type 1 signaling; regulation by methylation
